# COL1A1
Organism: Homo sapiens

Complexes listed under this subunit:
COL1A1 x2, FN1 x2 [PDB; PDB:3gxe, PDB:3ejh]
COL1A1 x3, GP6 x2 [PDB; PDB:5ou8, PDB:5ou9]
Collagen type I trimer: COL1A1 x2, COL1A2 x4 [ComplexPortal, PDB; PMID 17876790, 14755292, 1916105; PDB:8yv3]
Collagen type I homotrimer: COL1A1 x3 [ComplexPortal, PDB; PMID 562664, 28281531, 14755292, 17876790, 1916105; PDB:1q7d, PDB:7e7d, PDB:5k31, PDB:7e7b, PDB:5K31, PDB:2llp]